Organism: Pseudomonas entomophila (strain DSM 28517 / CCUG 61470 / CECT 7985 / L48)

Member: 3-demethoxyubiquinol 3-hydroxylase, gene coq7 (PSEEN0455), UniProt Q1IFZ3, EC 1.14.99.60
  a 5-methoxy-2-methyl-3-(all-trans-polyprenyl)benzene-1,4-diol + AH2 + O2 = a 3-demethylubiquinol + A + H2O [RHEA:50908]
  Cofactors: Fe cation
  Location: Cell membrane; Peripheral membrane protein
  Evidence for the pathway: by sequence model
Member: 4-hydroxybenzoate octaprenyltransferase, gene ubiA (PSEEN5462), UniProt Q1I2R3, EC 2.5.1.39
  all-trans-octaprenyl diphosphate + 4-hydroxybenzoate = 4-hydroxy-3-(all-trans-octaprenyl)benzoate + diphosphate [RHEA:27782]
  Cofactors: Mg(2+)
  Location: Cell inner membrane; Multi-pass membrane protein
  Evidence for the pathway: by sequence model
Member: Probable chorismate pyruvate-lyase 1, gene ubiC1 (PSEEN4753), UniProt Q1I4M5, EC 4.1.3.40
  chorismate = 4-hydroxybenzoate + pyruvate [RHEA:16505]
  Location: Cytoplasm
  Evidence for the pathway: by sequence model
Member: Probable chorismate pyruvate-lyase 2, gene ubiC2 (PSEEN5461), UniProt Q1I2R4, EC 4.1.3.40
  chorismate = 4-hydroxybenzoate + pyruvate [RHEA:16505]
  Location: Cytoplasm
  Evidence for the pathway: by sequence model
Member: 3-octaprenyl-4-hydroxybenzoate carboxy-lyase, gene ubiD (PSEEN5330), UniProt Q1I337, EC 4.1.1.98
  a 4-hydroxy-3-(all-trans-polyprenyl)benzoate + H(+) = a 2-(all-trans-polyprenyl)phenol + CO2 [RHEA:41680]
  Cofactors: prenylated FMN, Mn(2+)
  Location: Cell membrane; Peripheral membrane protein
  Function: Catalyzes the decarboxylation of 3-octaprenyl-4-hydroxy benzoate to 2-octaprenylphenol, an intermediate step in ubiquinone biosynthesis.
  Evidence for the pathway: by sequence model
Member: Ubiquinone/menaquinone biosynthesis C-methyltransferase UbiE, gene ubiE (PSEEN5073), UniProt Q1I3T0, EC 2.1.1.163, 2.1.1.201
  a 2-demethylmenaquinol + S-adenosyl-L-methionine = a menaquinol + S-adenosyl-L-homocysteine + H(+) [RHEA:42640]
  a 2-methoxy-6-(all-trans-polyprenyl)benzene-1,4-diol + S-adenosyl-L-methionine = a 5-methoxy-2-methyl-3-(all-trans-polyprenyl)benzene-1,4-diol + S-adenosyl-L-homocysteine + H(+) [RHEA:28286]
  Evidence for the pathway: by sequence model
Member: Ubiquinone biosynthesis O-methyltransferase, gene ubiG (PSEEN1484), UniProt Q1IDA6, EC 2.1.1.222, 2.1.1.64
  a 3-demethylubiquinol + S-adenosyl-L-methionine = a ubiquinol + S-adenosyl-L-homocysteine + H(+) [RHEA:44380]
  a 3-(all-trans-polyprenyl)benzene-1,2-diol + S-adenosyl-L-methionine = a 2-methoxy-6-(all-trans-polyprenyl)phenol + S-adenosyl-L-homocysteine + H(+) [RHEA:31411]
  Function: O-methyltransferase that catalyzes the 2 O-methylation steps in the ubiquinone biosynthetic pathway.
  Evidence for the pathway: by sequence model
Regulator: Probable protein kinase UbiB, gene ubiB (PSEEN5075), UniProt Q1I3S8, EC 2.7.-.-
  Location: Cell inner membrane; Multi-pass membrane protein
  Function: Is probably a protein kinase regulator of UbiI activity which is involved in aerobic coenzyme Q (ubiquinone) biosynthesis.

Pathway: ubiquinone biosynthesis (cofactor biosynthesis) in Pseudomonas entomophila (strain DSM 28517 / CCUG 61470 / CECT 7985 / L48).
